ADH5 (Homo sapiens): relations recorded in KEGG
These relations were computed from reaction records, so a cited paper may support only one of the underlying steps.

ADH5 catalyses a step that follows the step catalysed by DERA; LDHD.
ADH5 catalyses a step that precedes the step catalysed by DERA; LDHD.